HrcA regulon
Kocuria rhizophila DC2201, RegPrecise 3

Biological process: Heat shock response
Effector: Heat shock
Regulator family: HrcA
Regulator locus tag: KRH_13010
Regulog: HrcA - Micrococcineae
Regulator type: Transcription factor
Regulation mode: repressor
Size: 7 genes in 4 operons
Method: comparative genomics reconstruction; positions are relative to the first gene's start codon

Regulated operons:
Operon hsp18
  Site: TTGGCACTCTGCTGGACCGAGTGCTAT at -117 (score 6.3)
  hsp18 (KRH_22230): Small heat shock protein 18
Operon groS-groL
  Site: TTAGCACTCTCCCAGGGAGGGTGCTAA at -158 (score 6.8)
  groS (KRH_06750): Heat shock protein 60 family co-chaperone GroES
  groL (KRH_06760): Heat shock protein 60 family chaperone GroEL
Operon hrcA-dnaJ-rsmE
  Site: TTAGCACTGTGCGCGGATGAGTGCCAA at -90 (score 6.1)
  hrcA (KRH_13010): Heat shock response transcriptional regulator HrcA, HrcA family
  dnaJ (KRH_13000): Chaperone protein DnaJ
  rsmE (KRH_12990): 16S ribosomal RNA methyltransferase
Operon groL2
  Site: TTAGCACTCAGTCGAGTGGACTGCTAA at -176 (score 6.2)
  groL2 (KRH_18370): Heat shock protein 60 family chaperone GroEL
